Organism: Homo sapiens

Complexes listed under this subunit:
1. Glutamate receptor 7 complex, metabotropic: [this subunit] x2 [CORUM, PDB; PMID 20826542; PDB:9omp, PDB:9omo, PDB:7epc]

Subunit: GRM7